MNXR170876: reaction in the MetaNetX namespace

Reaction: L-arginyl-[protein] + glyoxal = N(omega)-(1-hydroxy-2-oxoethyl)-L-arginyl-[protein]
Not balanced or not checked.
Compounds:
- L-arginyl-[protein] (MNXM1090164; rheaG:10532)
- glyoxal (MNXM11726; chebi:34779), C2H2O2, charge 0, SMILES O=CC=O
- N(omega)-(1-hydroxy-2-oxoethyl)-L-arginyl-[protein] (MNXM1090978; rheaG:14844)

The same reaction in each source database:
- Rhea 57200: glyoxal + L-arginyl-[protein] = N(omega)-(1-hydroxy-2-oxoethyl)-L-arginyl-[protein]
